# ech hydrogenase subunit C
KEGG ortholog K14088
Symbol: echC

Functional classification:
KEGG Orthology (KO) > Not Included in Pathway or Brite > Unclassified: metabolism > Energy metabolism

Cross-references:
COG: COG3260

References:
Kunkel A et al. An Escherichia coli hydrogenase-3-type hydrogenase in methanogenic archaea. Eur J Biochem 252:467-76 (1998) PMID:9546662
Meuer J et al. Purification and catalytic properties of Ech hydrogenase from Methanosarcina barkeri. Eur J Biochem 265:325-35 (1999) doi:10.1046/j.1432-1327.1999.00738.x
